Organism: Escherichia coli K-12 MG1655
EC: 1.7.5.1
Location: Cell inner membrane; Multi-pass membrane protein
General function: Involved in nitrate reductase activity
Specific function: The nitrate reductase enzyme complex allows E.coli to use nitrate as an electron acceptor during anaerobic growth. The gamma chain is a membrane-embedded heme-iron unit resembling cytochrome b, which transfers electrons from quinones to the beta subunit

Pathways:
Microbial metabolism in diverse environments (ec01120); Nitrogen metabolism (ec00910)

Reactions:
Nitrite + Acceptor + Water <=> Nitrate + Reduced acceptor
2 Ferricytochrome c + Nitrite + Water <=> Nitrate + 2 Ferrocytochrome c + 2 Hydrogen ion
Nitrate + cytochrome c nitrite reductase <=> Nitrite + cytochrome c nitrite reductase + Water
Selenate + 2 Hydrogen ion + 2 Electron => Selenite + Water
Nitrate + 2 Hydrogen ion + a menaquinol => Nitrite + Water + a menaquinone
2 Hydrogen ion + Menaquinol 8 + Nitrate => Water + Menaquinone 8 + Nitrite + 2 Hydrogen ion

Metabolites:
Ferricytochrome c; Ferrocytochrome c; Hydrogen ion; Menaquinol 8; Nitrate; Nitrite; Selenate; Selenite; Ubiquinol-8; Ubiquinone-8; Water

Gene Ontology:
Component: macromolecular complex; nitrate reductase complex; protein complex
Function: catalytic activity; nitrate reductase activity; oxidoreductase activity; oxidoreductase activity, acting on other nitrogenous compounds as donors
Process: metabolic process; oxidation reduction

References:
PMID 12910261, PMID 9278503, PMID 15919996, PMID 16738553, PMID 8905232, PMID 2832376, PMID 3053688

Protein: Respiratory nitrate reductase 1 gamma chain (narI, b1227, UniProt P11350); also called Cytochrome B-NR, Nitrate reductase A subunit gamma, Quinol-nitrate oxidoreductase subunit gamma